Transport, extracellular in Cricetulus griseus (part 4 of 5)
Subsystem of iCHOv1_DG44, a genome-scale metabolic model of Cricetulus griseus. It holds 773 reactions and 134 genes.
The model file names no subsystems; reactions are grouped by the subsystem or pathway that their identifiers have in BiGG, VMH, KEGG or MetaCyc, so a group may be only a fragment of its pathway.

375. Orotate-Glutamate Antiport (OROTGLUt)
   L-Glutamate [cytosol] + Orotate [extracellular space] ⇌ L-Glutamate [extracellular space] + Orotate [cytosol]

376. Postulated transport reaction (r0839)
   Orotate [extracellular space] ⇌ Orotate [cytosol]

377. Na+/Proline-L symporter (PROt4)
   Sodium [extracellular space] + L-Proline [extracellular space] → Sodium [cytosol] + L-Proline [cytosol]
   Genes: Slc38a4 or Slc38a1 or Slc38a2

378. Transport of L-Tryptophan into the intestinal cells by ATB0 transporter (TRPATB0tc)
   Chloride [extracellular space] + 2 Sodium [extracellular space] + L-Tryptophan [extracellular space] → Chloride [cytosol] + 2 Sodium [cytosol] + L-Tryptophan [cytosol]

379. L-tryptophan transport (TRPt)
   L-Tryptophan [extracellular space] ⇌ L-Tryptophan [cytosol]
   Genes: Slc16a10

380. Transport of L-Tyrosine into the intestinal cells by ATB0 transporter (TYRATB0tc)
   Chloride [extracellular space] + 2 Sodium [extracellular space] + L-Tyrosine [extracellular space] → Chloride [cytosol] + 2 Sodium [cytosol] + L-Tyrosine [cytosol]

381. L-tyrosine transport (TYRt)
   L-Tyrosine [extracellular space] ⇌ L-Tyrosine [cytosol]
   Genes: Slc16a10

382. Transport of L-Valine into the intestinal cells by ATB0 transporter (VALATB0tc)
   Chloride [extracellular space] + 2 Sodium [extracellular space] + L-Valine [extracellular space] → Chloride [cytosol] + 2 Sodium [cytosol] + L-Valine [cytosol]

383. Estradiol glucuronide transport via bicarbonate countertransport (ESTRADIOLGLCt)
   17beta-estradiol 3-glucosiduronic acid [extracellular space] + Bicarbonate [cytosol] ⇌ 17beta-estradiol 3-glucosiduronic acid [cytosol] + Bicarbonate [extracellular space]
   Genes: Slco1b3

384. 17-beta-D-glucuronide transport (ATP-dependent) (ESTRADIOLGLCt2)
   ATP [cytosol] + 17beta-estradiol 3-glucosiduronic acid [cytosol] + H2O [cytosol] → ADP [cytosol] + 17beta-estradiol 3-glucosiduronic acid [extracellular space] + H+ [cytosol] + Phosphate [cytosol]
   Genes: Abcc4 or Abcc1 or Abcc2 or Abcc3

385. Prostaglandin transport via bicarbonate countertransport (PROSTGE2t)
   Bicarbonate [cytosol] + Prostaglandin E2 [extracellular space] ⇌ Bicarbonate [extracellular space] + Prostaglandin E2 [cytosol]
   Genes: LOC100771487 or LOC100771780 or Slco1b3 or Slco4a1 or Slco2b1 or Slco3a1 or Slco2a1

386. Taurocholate transport via bicarbonate countertransport (TCHOLAt)
   Bicarbonate [cytosol] + Taurocholic acid [extracellular space] ⇌ Bicarbonate [extracellular space] + Taurocholic acid [cytosol]
   Genes: LOC100771487 or LOC100771780 or Slco1b3 or Slco2b1 or Slco4a1

387. T3 transport via bicarbonate countertransport (TRIODTHYt)
   Bicarbonate [cytosol] + Triiodothyronine [extracellular space] ⇌ Bicarbonate [extracellular space] + Triiodothyronine [cytosol]
   Genes: LOC100771487 or LOC100771780 or Slco1b3 or Slco4a1 or Slco4c1

388. Prostaglandin H2 transport (PROSTGH2t)
   Bicarbonate [cytosol] + Prostaglandin H2 [extracellular space] ⇌ Bicarbonate [extracellular space] + Prostaglandin H2 [cytosol]

389. Prostaglandin I2 transport (PROSTGI2t)
   Bicarbonate [cytosol] + Prostaglandin I2 [extracellular space] ⇌ Bicarbonate [extracellular space] + Prostaglandin I2 [cytosol]

390. Organic anion transporter 5 Utilized transport (r2369)
   Prostaglandin I2 [extracellular space] ⇌ Prostaglandin I2 [cytosol]

391. Organic anion transporter 5 Utilized transport (r2368)
   Prostaglandin H2 [extracellular space] ⇌ Prostaglandin H2 [cytosol]

392. ABC bile acid transporter (TCHOLAt3)
   ATP [cytosol] + H2O [cytosol] + Taurocholic acid [cytosol] → ADP [cytosol] + H+ [cytosol] + Phosphate [cytosol] + Taurocholic acid [extracellular space]
   Genes: Abcb11 or Abcc3

393. Bile acid intracellular transport (TCHOLAte)
   Taurocholic acid [extracellular space] ⇌ Taurocholic acid [cytosol]

394. Prostaglandin uniport (PROSTGE2t2)
   Prostaglandin E2 [extracellular space] ⇌ Prostaglandin E2 [cytosol]
   Genes: Slc22a2 or Slc22a1

395. Prostaglandine E2 transport (ATP-dependent) (PROSTGE2t3)
   ATP [cytosol] + H2O [cytosol] + Prostaglandin E2 [cytosol] → ADP [cytosol] + H+ [cytosol] + Phosphate [cytosol] + Prostaglandin E2 [extracellular space]
   Genes: Abcc4

396. Leukotriene E4 transport (LEUKTRE4t)
   Leukotriene E4 cytosol [extracellular space] ⇌ Leukotriene E4 cytosol [cytosol]

397. Organic anion transporter 5 Utilized transport (r2341)
   Leukotriene C4 ER [extracellular space] ⇌ Leukotriene C4 ER [cytosol]

398. Prostaglandine E1 transport (ATP-dependent) (PROSTGE1t3)
   ATP [cytosol] + H2O [cytosol] + Prostaglandin E1 [cytosol] → ADP [cytosol] + H+ [cytosol] + Phosphate [cytosol] + Prostaglandin E1 [extracellular space]
   Genes: Abcc4

399. Organic anion transporter 5 Utilized transport (r2363)
   Prostaglandin E1 [extracellular space] ⇌ Prostaglandin E1 [cytosol]

400. Organic anion transporter 5 Utilized transport (r2361)
   Prostaglandin D2 [extracellular space] ⇌ Prostaglandin D2 [cytosol]

401. Leukotriene F4 transport (LEUKTRF4t)
   Leukotriene F4 cytosol [extracellular space] ⇌ Leukotriene F4 cytosol [cytosol]

402. Organic anion transporter 5 Utilized transport (r2343)
   Dehydroepiandrosterone sulfate [extracellular space] ⇌ Dehydroepiandrosterone sulfate [cytosol]

403. Organic anion transporter 5 Utilized transport (r2342)
   Estrone 3-sulfate [extracellular space] ⇌ Estrone 3-sulfate [cytosol]

404. D-fructose transport in via uniport (FRUt1r)
   D-Fructose [extracellular space] → D-Fructose [cytosol]
   Genes: Slc2a2 or Slc2a5 or LOC100773299 or Slc2a8 or Slc2a9

405. 2 hydroxybutyrate cotransport with proton (2HBt2)
   2 Hydroxybutyrate [extracellular space] + H+ [extracellular space] ⇌ 2 Hydroxybutyrate [cytosol] + H+ [cytosol]
   Genes: Slc16a7 or Slc16a1 or Slc16a3 or Slc16a8

406. D-fructose transport  via sodium cotransport (FRUt4)
   D-Fructose [extracellular space] + Sodium [extracellular space] → D-Fructose [cytosol] + Sodium [cytosol]
   Genes: Slc5a9 or Slc5a10

407. Galactose transport via sodium symport (GALt4)
   D-Galactose [extracellular space] + Sodium [extracellular space] ⇌ D-Galactose [cytosol] + Sodium [cytosol]
   Genes: Slc5a1

408. D-galactose transport  via proton symport (GALt2_2)
   D-Galactose [extracellular space] + 2 H+ [extracellular space] ⇌ D-Galactose [cytosol] + 2 H+ [cytosol]
   Genes: Slc5a1

409. Galactose transport via sodium symport (GALt4_2)
   D-Galactose [extracellular space] + 2 Sodium [extracellular space] ⇌ D-Galactose [cytosol] + 2 Sodium [cytosol]
   Genes: Slc5a1

410. Glucose transport  uniport (GLCt1)
   D-Glucose [extracellular space] → D-Glucose [cytosol]
   Genes: Slc2a1 or Slc2a2 or LOC100770570 or Slc2a4 or Slc2a6 or LOC100773299 or Slc2a8 or Slc2a9 or Slc2a10 or Slc2a12

411. Phosphatidylserine flippase (PSFLIP_cho)
   ATP [cytosol] + H2O [cytosol] + Phosphatidylserine [extracellular space] → ADP [cytosol] + H+ [cytosol] + Phosphate [cytosol] + Phosphatidylserine [cytosol]
   Genes: (Atp8a2 and Cdc50a) or (Atp8b1 and Cdc50a) or (Atp8a1 and Cdc50a) or (Atp8b1 and Cdc50b) or (Atp8a1 and Cdc50b) or (Atp11c and Cdc50a) or (Atp11c and Cdc50b)

412. Phosphatidylserine transport (PSt3_cho)
   Phosphatidylserine [extracellular space] ⇌ Phosphatidylserine [cytosol]

413. 4 aminobutyrate reversible transport in via proton symport (ABUTt2r)
   4-Aminobutanoate [extracellular space] + H+ [extracellular space] ⇌ 4-Aminobutanoate [cytosol] + H+ [cytosol]
   Genes: LOC100765800 or LOC100766093

414. ABUTt4 LPAREN 2 RPAREN r (ABUTt4_2_r)
   4-Aminobutanoate [extracellular space] + 2 Sodium [extracellular space] ⇌ 4-Aminobutanoate [cytosol] + 2 Sodium [cytosol]
   Genes: Slc6a13 or Slc6a1 or Slc6a11 or Slc6a12

415. Acetoacetate transport via proton symport (ACACt2)
   Acetoacetate [extracellular space] + H+ [extracellular space] ⇌ Acetoacetate [cytosol] + H+ [cytosol]
   Genes: Slc16a1 or Slc16a7 or Slc16a8 or Slc16a3

416. Pyruvate transport in via proton symport (PYRt2)
   H+ [extracellular space] + Pyruvate [extracellular space] ⇌ H+ [cytosol] + Pyruvate [cytosol]
   Genes: Slc16a7 or Slc16a1

417. Pyruvate transport via sodium symport (PYRt4_2)
   2 Sodium [extracellular space] + Pyruvate [extracellular space] ⇌ 2 Sodium [cytosol] + Pyruvate [cytosol]
   Genes: Slc5a8 or Slc5a12

418. Major Facilitator (Mfs) Tcdb:2.A.1.13.1 (r2095)
   Formate [cytosol] + Pyruvate [extracellular space] ⇌ Formate [extracellular space] + Pyruvate [cytosol]

419. D-glucose transport in via proton symport (GLCt2)
   D-Glucose [extracellular space] + H+ [extracellular space] → D-Glucose [cytosol] + H+ [cytosol]
   Genes: Slc5a1

420. Acetate reversible transport via proton symport (ACt2r)
   Acetate [extracellular space] + H+ [extracellular space] ⇌ Acetate [cytosol] + H+ [cytosol]
   Genes: Slc16a1 or Slc16a7 or Slc16a8 or Slc16a3

421. Glycerol transport via channel (GLYCt)
   Glycerol [cytosol] ⇌ Glycerol [extracellular space]
   Genes: Aqp10 or Aqp9 or Aqp7 or Aqp3

422. Glycine transport via sodium symport (GLYt4)
   Glycine [extracellular space] + Sodium [extracellular space] → Glycine [cytosol] + Sodium [cytosol]
   Genes: Slc38a1 or Slc38a2 or Slc38a4 or Slc6a14 or Slc6a15 or Slc6a17 or Slc6a18 or Slc6a19 or Slc6a5 or Slc6a9

423. H2O transport via diffusion (H2Ot)
   H2O [extracellular space] ⇌ H2O [cytosol]
   Genes: Slc5a1 or Slc5a6 or LOC100752599 or Aqp4 or Aqp10 or Aqp11 or Aqp9 or Aqp1 or Aqp7 or Aqp3 or Aqp8 or Aqp5 or Aqp2 or Aqp6

424. L-histidine transport in via sodium symport (HISt4)
   L-Histidine [extracellular space] + Sodium [extracellular space] → L-Histidine [cytosol] + Sodium [cytosol]
   Genes: Slc38a1 or Slc38a2 or Slc38a4 or Slc6a14 or Slc6a15 or Slc6a17 or Slc6a18 or Slc6a19

425. H+/K+ gastric/non-gastric P-ATPase and ABC ATPase (HKt), EC 3.6.3.10, 3.6.3.12
   ATP [cytosol] + H2O [cytosol] + Potassium [extracellular space] → ADP [cytosol] + H+ [extracellular space] + Potassium [cytosol] + Phosphate [cytosol]
   Genes: (Atp4a and Atp4b) or (Atp4b and Atp12a)

426. Succinate transport via sodium symport (SUCCt4_3)
   3 Sodium [extracellular space] + Succinate [extracellular space] ⇌ 3 Sodium [cytosol] + Succinate [cytosol]
   Genes: Slc13a3 or Slc13a2

427. L-ascorbate transport via proton symport (ASCBt4)
   L-Ascorbate [extracellular space] + Sodium [extracellular space] ⇌ L-Ascorbate [cytosol] + Sodium [cytosol]

428. L-ascorbate transport via proton symport (1:2 ascb/na ratio) (ASCBt5)
   L-Ascorbate [extracellular space] + 2 Sodium [extracellular space] ⇌ L-Ascorbate [cytosol] + 2 Sodium [cytosol]
   Genes: Slc23a1 or Slc23a2

429. L-ascorbate transport via facilitated diffusion (ASCBt)
   L-Ascorbate [extracellular space] ⇌ L-Ascorbate [cytosol]

430. L-homoserine via sodium symport (HOMt4)
   L-Homoserine [extracellular space] + Sodium [extracellular space] → L-Homoserine [cytosol] + Sodium [cytosol]
   Genes: Slc7a1 or Slc7a3 or Slc7a2

431. Major Facilitator(MFS) TCDB:2.A.1.44.1 (r2535)
   L-Homoserine [extracellular space] ⇌ L-Homoserine [cytosol]

432. Iodide uniport (It)
   I c [extracellular space] ⇌ I c [cytosol]
   Genes: Slc5a8

433. L lactate reversible transport via proton symport (L_LACt2r)
   H+ [extracellular space] + L-Lactate [extracellular space] ⇌ H+ [cytosol] + L-Lactate [cytosol]
   Genes: Slc16a7 or Slc16a1 or Slc16a8 or Slc16a3 or Slc16a5

434. L-lactate reversible transport via sodium symport (L_LACt4r_2)
   L-Lactate [extracellular space] + 2 Sodium [extracellular space] ⇌ L-Lactate [cytosol] + 2 Sodium [cytosol]
   Genes: Slc5a8 or Slc5a12

435. L-lactate reversible transport via sodium symport (L_LACt4r)
   L-Lactate [extracellular space] + Sodium [extracellular space] ⇌ L-Lactate [cytosol] + Sodium [cytosol]

436. Thiosulfate transport via sodium symport (TSULt4_3)
   3 Sodium [extracellular space] + Thiosulfate [extracellular space] ⇌ 3 Sodium [cytosol] + Thiosulfate [cytosol]
   Genes: Slc13a1

437. Urea transport via facilitate diffusion (UREAt)
   Urea [extracellular space] ⇌ Urea [cytosol]
   Genes: LOC100773795 or LOC100774089 or Slc5a5 or Slc5a1 or Aqp8 or Aqp9 or Aqp10 or Aqp7 or Aqp3

438. Urea, water cotransport (UREAt5)
   H2O [extracellular space] + Urea [extracellular space] ⇌ H2O [cytosol] + Urea [cytosol]
   Genes: Slc5a1

439. D xylose reversible transport (XYLt)
   D-Xylose [extracellular space] ⇌ D-Xylose [cytosol]
   Genes: LOC100770570

440. Choline, sodium cotransport (CHOLt4)
   Choline [extracellular space] + Sodium [extracellular space] ⇌ Choline [cytosol] + Sodium [cytosol]
   Genes: Slc5a7

441. Cholesterol efflux (ATP depedent) (CHSTEROLt)
   ATP [cytosol] + Chsterol c [cytosol] + H2O [cytosol] → ADP [cytosol] + Chsterol c [extracellular space] + H+ [cytosol] + Phosphate [cytosol]
   Genes: Abca1

442. Acetyl-coa transport (ACCOAgt)
   Acetyl-CoA [cytosol] ⇌ Acetyl-CoA [golgi apparatus]
   Genes: Slc33a1

443. Acetone transport via proton symport (ACETONEt2)
   Acetone [extracellular space] + H+ [extracellular space] ⇌ Acetone [cytosol] + H+ [cytosol]
   Genes: Slc16a1 or Slc16a3 or Slc16a7

444. ABC transporter (ESTRONEGLCt)
   ATP [cytosol] + Estrone 3-glucosiduronic acid [cytosol] + H2O [cytosol] → ADP [cytosol] + Estrone 3-glucosiduronic acid [extracellular space] + H+ [cytosol] + Phosphate [cytosol]
   Genes: Abcc3

445. D-glucose transport in via proton symport (GLCt2_2)
   D-Glucose [extracellular space] + 2 H+ [extracellular space] → D-Glucose [cytosol] + 2 H+ [cytosol]
   Genes: Slc5a1

446. Ammonia transport via proton antiport (NH4t3r)
   H+ [extracellular space] + Ammonium [cytosol] ⇌ H+ [cytosol] + Ammonium [extracellular space]
   Genes: Rhag or Rhbg

447. Hypoxanthine transport (HYXNt)
   Hypoxanthine [extracellular space] ⇌ Hypoxanthine [cytosol]
   Genes: Slc29a2

448. CAATPS
   ATP [cytosol] + 2 Calcium [cytosol] + H2O [cytosol] → ADP [cytosol] + 2 Calcium [extracellular space] + H+ [extracellular space] + Phosphate [cytosol]
   Genes: Atp2b2 or Atp2b4 or Atp2b1 or Atp2b3

449. ATP-binding Cassette (ABC) TCDB:3.A.1.211.1 (r1527)
   ATP [cytosol] + Decanoate (n-C10:0) [cytosol] + H2O [cytosol] → ADP [cytosol] + Decanoate (n-C10:0) [extracellular space] + H+ [cytosol] + Phosphate [cytosol]

450. Transport of 4-methyl-2-oxopentanoate (4MOPte)
   4-Methyl-2-oxopentanoate [extracellular space] ⇌ 4-Methyl-2-oxopentanoate [cytosol]

451. 4-methylpentanal transport (4MPTNLte)
   4-Methylpentanal [cytosol] ⇌ 4-Methylpentanal [extracellular space]

452. Xenobiotic transport (4MTOLBUTAMIDEte)
   4mtolbutamide c [extracellular space] ⇌ 4mtolbutamide c [cytosol]

453. Xenobiotic transport (4NPHSFte)
   4-Nitrophenyl sulfate [extracellular space] ⇌ 4-Nitrophenyl sulfate [cytosol]

454. Xenobiotic transport (4NPHte)
   4-Nitrophenol [extracellular space] ⇌ 4-Nitrophenol [cytosol]

455. 4-Pyridoxal secretion (4PYRDX)
   4-Pyridoxate [cytosol] + ATP [cytosol] + H2O [cytosol] → 4-Pyridoxate [extracellular space] + ADP [cytosol] + H+ [cytosol] + Phosphate [cytosol]

456. Organic anion transporter 5 Utilized transport (r2346)
   W-hydroxyl arachidonic acid [extracellular space] ⇌ W-hydroxyl arachidonic acid [cytosol]

457. Xenobiotic transport (APPNNte)
   (+)-alpha-Pinene [extracellular space] ⇌ (+)-alpha-Pinene [cytosol]

458. Hydroxyprogesterone transport (APRGSTRNte)
   20alpha-Hydroxyprogesterone [extracellular space] ⇌ 20alpha-Hydroxyprogesterone [cytosol]

459. L arabinoase extracellular transport (ARAB_Lt)
   L-Arabinose [extracellular space] ⇌ L-Arabinose [cytosol]

460. Sulfonated testosterone transport (5ADTSTSTERONESte)
   5alpha-Dihydrotestosterone sulfate [cytosol] ⇌ 5alpha-Dihydrotestosterone sulfate [extracellular space]

461. Uptake of arachidate by the enterocytes (ARACHFATPc)
   Arachidic acid [extracellular space] + ATP [cytosol] + CoA [cytosol] → AMP [cytosol] + Arachidyl coenzyme A [cytosol] + Diphosphate [cytosol]

462. Fatty acid transport via diffusion (ARACHt)
   Arachidic acid [extracellular space] ⇌ Arachidic acid [cytosol]

463. 5 alpha dihydrotesterone transport (5ADTSTSTERONEte)
   5alpha-Dihydrotestosterone [extracellular space] ⇌ 5alpha-Dihydrotestosterone [cytosol]

464. Xenobiotic transport (5HOMEPRAZOLEte)
   5homeprazole c [extracellular space] ⇌ 5homeprazole c [cytosol]

465. Transport of 5-S-methyl-5-thioadenosine (5MTAte)
   5-Methylthioadenosine [extracellular space] ⇌ 5-Methylthioadenosine [cytosol]

466. Transport of 5-oxoprolinate (5OXPROt)
   5-Oxoproline [extracellular space] + 2 Sodium [extracellular space] ⇌ 5-Oxoproline [cytosol] + 2 Sodium [cytosol]

467. N1-Methylnicotinamide transport (1MNCAMti)
   1 Methylnicotinamide [cytosol] + ATP [cytosol] + H2O [cytosol] → 1 Methylnicotinamide [extracellular space] + ADP [cytosol] + H+ [cytosol] + Phosphate [cytosol]

468. 24,25-Dihydroxyvitamin D2 transport from cytoplasm (24_25DHVITD2t)
   24R,25-Dihyoxyvitamin D2 [cytosol] → 24R,25-Dihyoxyvitamin D2 [extracellular space]

469. 24,25-Dihydroxyvitamin D3 transport from cytoplasm (24_25DHVITD3t)
   24R,25-Dihydroxyvitamin D3 [cytosol] → 24R,25-Dihydroxyvitamin D3 [extracellular space]

470. Xenobiotic transport (24NPHte)
   2,4 dihydroxy nitrophenol [extracellular space] ⇌ 2,4 dihydroxy nitrophenol [cytosol]

471. 25-hydroxyvitamin D2 transport from cytoplasm (25HVITD2t)
   25-Hydroxyvitamin D2 [cytosol] ⇌ 25-Hydroxyvitamin D2 [extracellular space]

472. 25-hydroxyvitamin D3 transport from cytoplasm (25HVITD3t)
   25-Hydroxyvitamin D3 [cytosol] ⇌ 25-Hydroxyvitamin D3 [extracellular space]

473. Transport of L-Ascorbate by SVCT1 or SVCT2 transporter (ASCBSVCTtc)
   L-Ascorbate [extracellular space] + ATP [cytosol] + H2O [cytosol] + 2 Sodium [extracellular space] → ADP [cytosol] + L-Ascorbate [cytosol] + H+ [cytosol] + 2 Sodium [cytosol] + Phosphate [cytosol]

474. D-aspartate transport, extracellular (ASPDTDe)
   D-Aspartate [cytosol] ⇌ D-Aspartate [extracellular space]

475. 2-methylcitrate transport via diffusion (2MCITt)
   2-Methylcitrate [cytosol] ⇌ 2-Methylcitrate [extracellular space]

476. 3,4-Dihydroxyphenylethyleneglycol transport (diffusion) (34DHOXPEGt)
   3,4-Dihydroxyphenylethyleneglycol [cytosol] ⇌ 3,4-Dihydroxyphenylethyleneglycol [extracellular space]

477. Transport of 3-(4-hydroxyphenyl)pyruvate (34HPPte)
   3-(4-Hydroxyphenyl)pyruvate [extracellular space] ⇌ 3-(4-Hydroxyphenyl)pyruvate [cytosol]

478. Alpha-tocotrienol (Vit. E) transport (AVITE2t)
   Alpha-Tocotrienol [extracellular space] → Alpha-Tocotrienol [cytosol]

479. 3-amino-isobutyrate transport (3AIBt)
   L-3-Amino-isobutanoate [cytosol] → L-3-Amino-isobutanoate [extracellular space]

480. Hydroxylated testosterone transport (6HTSTSTERONEte)
   6 beta hydroxy testosterone [cytosol] ⇌ 6 beta hydroxy testosterone [extracellular space]

481. 3MLDA extracellular transport via diffusion (3MLDAt)
   3-Methylimidazoleacetic acid [cytosol] ⇌ 3-Methylimidazoleacetic acid [extracellular space]

482. (R)-3-Hydroxybutanoate transport via H+ symport (BHBt)
   (R)-3-Hydroxybutanoate [extracellular space] + H+ [extracellular space] ⇌ (R)-3-Hydroxybutanoate [cytosol] + H+ [cytosol]

483. Transport of 3-methyl-2-oxobutanoate (3MOBte)
   3-Methyl-2-oxobutanoate [extracellular space] ⇌ 3-Methyl-2-oxobutanoate [cytosol]

484. 3mop reversible trasport (3MOPt)
   (S)-3-Methyl-2-oxopentanoate [extracellular space] ⇌ (S)-3-Methyl-2-oxopentanoate [cytosol]

485. Xenobiotic transport (4HDEBRISOQUINEte)
   4hdebrisoquine c [extracellular space] ⇌ 4hdebrisoquine c [cytosol]

486. Beta-Tocopherol (Vit. E) transport (BVITEt)
   Beta-Tocopherol [extracellular space] → Beta-Tocopherol [cytosol]

487. Beta-carotene transport via diffusion (CAROtr)
   Beta-Carotene [extracellular space] ⇌ Beta-Carotene [cytosol]

488. Transport of L-Carnosine by the apical PEPT1 amino acid transporters across the brush border cells of the enterocytes of the intestine and renal cells (CARPEPT1tc)
   L-Carnosine [extracellular space] + H+ [extracellular space] → L-Carnosine [cytosol] + H+ [cytosol]

489. Xenobiotic transport (CARVEOLte)
   (-)-trans-carveol [extracellular space] ⇌ (-)-trans-carveol [cytosol]

490. Transport of N-carbamoyl-L-aspartate (CBASPte)
   N-Carbamoyl-L-aspartate [extracellular space] ⇌ N-Carbamoyl-L-aspartate [cytosol]

491. Deoyguanosine transport via diffusion (DGSNt)
   Deoxyguanosine [extracellular space] ⇌ Deoxyguanosine [cytosol]

492. Fatty acid transport via diffusion (CLPNDt)
   Clupanodonic acid [extracellular space] ⇌ Clupanodonic acid [cytosol]

493. L arabinitol transport via passive diffusion (ABTt)
   L Arabinitol [cytosol] → L Arabinitol [extracellular space]

494. Digalsgalside hs transport (DIGALSGALSIDEte_cho)
   Digalactosylceramidesulfate [cytosol] ⇌ Digalactosylceramidesulfate [extracellular space]

495. Acetaldehyde reversible transport (ACALDt)
   Acetaldehyde [extracellular space] ⇌ Acetaldehyde [cytosol]

496. Deoxyinosine transport via diffusion (DINt)
   Deoxyinosine [extracellular space] ⇌ Deoxyinosine [cytosol]

497. Transport of q10 (Coqe)
   Ubiquinone-10 [extracellular space] ⇌ Ubiquinone-10 [cytosol]

498. CO transporter via diffusion (COt)
   Carbon monoxide [cytosol] ⇌ Carbon monoxide [extracellular space]

499. Xenobiotic transport (COUMARINte)
   Coumarin; 2H-1-Benzopyran-2-one [extracellular space] ⇌ Coumarin; 2H-1-Benzopyran-2-one [cytosol]

500. Crmp hs transport (CRMPte_cho)
   Ceramide 1-phosphate(2-) [cytosol] ⇌ Ceramide 1-phosphate(2-) [extracellular space]

501. Cortisol transport (CRTSLt)
   Crtsl c [extracellular space] ⇌ Crtsl c [cytosol]

502. Corticosterone transport (CRTSTRNt)
   Corticosterone [extracellular space] ⇌ Corticosterone [cytosol]

503. Fatty acid transport via diffusion (CRVNCtr)
   Cervonic acid, C22:6 n-3 [extracellular space] ⇌ Cervonic acid, C22:6 n-3 [cytosol]

504. Blood group intracellular transport (ACGALFUCGALACGALFUC12GAL14ACGLCGALGLUSIDEte_cho)
   Type IIIA glycolipid [extracellular space] ⇌ Type IIIA glycolipid [cytosol]

505. Xenobiotic transport (DMANTIPYRINEte)
   Dmantipyrine c [extracellular space] ⇌ Dmantipyrine c [cytosol]

506. Blood group intracellular transport (ACGALFUCGALACGALFUCGALACGLCGAL14ACGLCGALGLUSIDEte_cho)
   Type IIIAb [extracellular space] ⇌ Type IIIAb [cytosol]

507. Dopamine 3-0-sulfate transport (diffusion) (DOPASFt)
   Dopamine 3-O-sulfate [cytosol] → Dopamine 3-O-sulfate [extracellular space]

508. Cyanide transport via diffusion (extracellular to cytosol) (CYANt)
   Hydrogen cyanide [extracellular space] ⇌ Hydrogen cyanide [cytosol]

509. Deoxyribose transport via diffusion (DRIBt)
   Deoxyribose [extracellular space] ⇌ Deoxyribose [cytosol]

510. Deoxyuridine transport via diffusion (DURIt)
   Deoxyuridine [extracellular space] ⇌ Deoxyuridine [cytosol]

511. Xenobiotic transport (EAFLATOXINte)
   8,9 epxoy aflatoxin B1 [extracellular space] ⇌ 8,9 epxoy aflatoxin B1 [cytosol]

512. Xenobiotic transport (EBASTINEOHte)
   Hydroxylated ebastine [extracellular space] ⇌ Hydroxylated ebastine [cytosol]

513. D-3-amino-isobutyrate transport (D_3AIBt)
   D-3-Amino-isobutanoate [cytosol] → D-3-Amino-isobutanoate [extracellular space]

514. Deoxyadenosine transport via diffusion (DADNt4)
   Deoxyadenosine [extracellular space] ⇌ Deoxyadenosine [cytosol]

515. Xenobiotic transport (EBASTINEte)
   Ebastine c [extracellular space] ⇌ Ebastine c [cytosol]

516. Diacylglycerol transport (DAGt_cho)
   Diglyceride [extracellular space] ⇌ Diglyceride [cytosol]

517. Fatty acid transport via diffusion (EICOSTETt)
   Eicosatetranoic acid [extracellular space] ⇌ Eicosatetranoic acid [cytosol]

518. Acn13acngalgbside hs transport (ACN13ACNGALGBSIDEte_cho)
   Sialyl (1,3) sialyl (2,6) galactosylgloboside [cytosol] ⇌ Sialyl (1,3) sialyl (2,6) galactosylgloboside [extracellular space]

519. Fatty acid transport via diffusion (DCSPTN1t)
   Docosa-4,7,10,13,16-pentaenoic acid (n-6) [extracellular space] ⇌ Docosa-4,7,10,13,16-pentaenoic acid (n-6) [cytosol]

520. Deoxycytidine transport via diffusion (DCYTt)
   Deoxycytidine [extracellular space] ⇌ Deoxycytidine [cytosol]

521. Transport of Estradiol (ESTRADIOLt)
   Estradiol c [extracellular space] ⇌ Estradiol c [cytosol]

522. Ethanol reversible transport (ETOHt)
   Ethanol [extracellular space] ⇌ Ethanol [cytosol]

523. Acn23acngalgbside transport (ACN23ACNGALGBSIDEte_cho)
   Sialyl (2,3) sialyl (2,6) galactosylgloboside [cytosol] ⇌ Sialyl (2,3) sialyl (2,6) galactosylgloboside [extracellular space]

524. Blood group intracellular transport (ACNACNGAL14ACGLCGALGLUSIDEte_cho)
   3',8'-LD1 [extracellular space] ⇌ 3',8'-LD1 [cytosol]

525. Acnacngalgbside hs transport (ACNACNGALGBSIDEte_cho)
   Disialyl galactosylgloboside [cytosol] ⇌ Disialyl galactosylgloboside [extracellular space]

526. Blood group intracellular transport (ACNGALACGLCGAL14ACGLCGALGLUSIDEte_cho)
   VI3NeuAc-nLc6Cer [extracellular space] ⇌ VI3NeuAc-nLc6Cer [cytosol]

527. Fatty acid transport via diffusion (ADRNt)
   Adrenic acid [extracellular space] ⇌ Adrenic acid [cytosol]

528. Xenobiotic transport (AFLATOXINte)
   Aflatoxin c [extracellular space] ⇌ Aflatoxin c [cytosol]

529. Transport of S-adenosyl-L-homocysteine (AHCYSte)
   S-Adenosyl-L-homocysteine [extracellular space] ⇌ S-Adenosyl-L-homocysteine [cytosol]

530. Transport of 5-amino-1-(5-phospho-D-ribosyl)imidazole-4-carboxamide(2-) (AICARte)
   5-Amino-1-(5-Phospho-D-ribosyl)imidazole-4-carboxamide [extracellular space] ⇌ 5-Amino-1-(5-Phospho-D-ribosyl)imidazole-4-carboxamide [cytosol]

531. 1-alkyl 2-acylglycerol 3-phosphocholine transport (AK2LGCHOLt_cho)
   1-alkyl 2-lysoglycerol 3-phosphocholine [extracellular space] ⇌ 1-alkyl 2-lysoglycerol 3-phosphocholine [cytosol]

532. Exit of D-alanine from the enterocytes (ALA_DTDe)
   D-Alanine [cytosol] → D-Alanine [extracellular space]

533. Transport of Alanylalanine by the apical PEPT1 amino acid transporters across the brush border cells of the enterocytes of the intestine and renal cells (ALAALAPEPT1tc)
   D-Alanyl-D-alanine [extracellular space] + H+ [extracellular space] → D-Alanyl-D-alanine [cytosol] + H+ [cytosol]

534. Hydrolysis of Alanylalanine (ALAALACNc)
   D-Alanyl-D-alanine + H2O → 2 L-Alanine  (cytosol)

535. Aldosterone transport (ALDSTRNte)
   Aldstrn c [cytosol] ⇌ Aldstrn c [extracellular space]

536. Androsterone transport (ANDRSTRNte)
   Andrstrn c [extracellular space] ⇌ Andrstrn c [cytosol]

537. Transport of anthranilate (ANTHte)
   Anthranilate [extracellular space] ⇌ Anthranilate [cytosol]

538. Xenobiotic transport (ANTIPYRENEte)
   Antipyrene c [extracellular space] ⇌ Antipyrene c [cytosol]

539. Xenobiotic transport (APNNOXte)
   Alpha-Pinene-oxide [extracellular space] ⇌ Alpha-Pinene-oxide [cytosol]

540. Blood group intracellular transport (GALFUC12GAL14ACGLCGALGLUSIDEte_cho)
   (Gal)3 (Glc)1 (GlcNAc)1 (LFuc)1 (Cer)1 [extracellular space] ⇌ (Gal)3 (Glc)1 (GlcNAc)1 (LFuc)1 (Cer)1 [cytosol]

541. Blood group intracellular transport (GALFUCGALACGLCGAL14ACGLCGALGLUSIDEte_cho)
   (Gal)4 (Glc)1 (GlcNAc)2 (LFuc)1 (Cer)1 [extracellular space] ⇌ (Gal)4 (Glc)1 (GlcNAc)2 (LFuc)1 (Cer)1 [cytosol]

542. Blood group intracellular transport (GALGALFUCFUCGALACGLCGALACGLCGAL14ACGLCGALGLUSIDEte_cho)
   (Gal)6 (Glc)1 (GlcNAc)3 (LFuc)2 (Cer)1 [extracellular space] ⇌ (Gal)6 (Glc)1 (GlcNAc)3 (LFuc)2 (Cer)1 [cytosol]

543. Hydroxyphenylacetate transport via diffusion (HPACtr)
   4-Hydroxyphenylacetate [cytosol] ⇌ 4-Hydroxyphenylacetate [extracellular space]

544. Fatty acid transport via diffusion (HPDCAt)
   Heptadecanoate C170 [extracellular space] ⇌ Heptadecanoate C170 [cytosol]

545. Transport of D-Galactose from extracellular space to cytosol of mucosal cells in small intestine (GALSGLT1le)
   ATP [cytosol] + D-Galactose [extracellular space] + H2O [cytosol] + 2 Sodium [extracellular space] → ADP [cytosol] + D-Galactose [cytosol] + H+ [cytosol] + 2 Sodium [cytosol] + Phosphate [cytosol]

546. Xenobiotic transport (HTAXOLte)
   Hydroxylated taxol [extracellular space] ⇌ Hydroxylated taxol [cytosol]

547. Globoside transport (GBSIDEte_cho)
   Globoside [cytosol] ⇌ Globoside [extracellular space]

548. Gd1b2 hs transport (GD1B2te_cho)
   GD1beta [cytosol] ⇌ GD1beta [extracellular space]

549. Gd1c hs transport (GD1Cte_cho)
   GD1c [cytosol] ⇌ GD1c [extracellular space]

550. L-iduronate transport, extracellular (IDOURte)
   L-Iduronate [extracellular space] ⇌ L-Iduronate [cytosol]

551. Transport of D-glucose from extracellular space to cytosol of mucosal cells in small intestine (GLCSGLT1le)
   ATP [cytosol] + D-Glucose [extracellular space] + H2O [cytosol] + 2 Sodium [extracellular space] → ADP [cytosol] + D-Glucose [cytosol] + H+ [cytosol] + 2 Sodium [cytosol] + Phosphate [cytosol]

552. Keratan sulfate II (core2) transport, golgi to extracellular (KSII_CORE2t)
   Keratan sulfate II (core 2-linked) [golgi apparatus] → Keratan sulfate II (core 2-linked) [extracellular space]

553. Keratan sulfate II (core4) transport, golgi to extracellular (KSII_CORE4t)
   Keratan sulfate II (core 4-linked) [golgi apparatus] → Keratan sulfate II (core 4-linked) [extracellular space]

554. Keratan sulfate I transport, golgi to extracellular (KSIt)
   Keratan sulfate I [golgi apparatus] → Keratan sulfate I [extracellular space]

555. L-glycerate export (GLYC_St)
   (S)-Glycerate [cytosol] → (S)-Glycerate [extracellular space]

556. Lactose transport from Golgi to extracellular (via vesicle) (LCTStg)
   Lactose [golgi apparatus] → Lactose [extracellular space]

557. Transport of Glycyl-glycine by the apical PEPT1 amino acid transporters across the brush border cells of the enterocytes of the intestine and renal cells (GLYGLYPEPT1tc)
   Glycylglycine [extracellular space] → Glycylglycine [cytosol]

558. Transport of Glycylleucine by the apical PEPT1 amino acid transporters across the brush border cells of the enterocytes of the intestine and renal cells (GLYLEUPEPT1tc)
   Glycylleucine [extracellular space] + H+ [extracellular space] → Glycylleucine [cytosol] + H+ [cytosol]

559. Hydrolysis of Glycylleucine in the small intestine for cellular uptake (GLYLEUHYDROc), EC 3.4.11.2
   Glycylleucine + H2O → Glycine + L-Leucine  (cytosol)

560. Transport of Leucylglycine by the apical PEPT1 amino acid transporters across the brush border cells of the enterocytes of the intestine and renal cells (LEUGLYPEPT1tc)
   H+ [extracellular space] + Leucylglycine [extracellular space] → H+ [cytosol] + Leucylglycine [cytosol]

561. Leukotriene A4 transmembrane (homo sapiens) transport (LEUKTRA4t)
   Leukotriene A4 cytosol [extracellular space] ⇌ Leukotriene A4 cytosol [cytosol]

562. Leukotriene B4 transmembrane (homo sapiens) transport (LEUKTRB4t)
   Leukotriene B4(1-) [extracellular space] ⇌ Leukotriene B4(1-) [cytosol]

563. Transport of Glycylphenylalanine by the apical PEPT1 amino acid transporters across the brush border cells of the enterocytes of the intestine and renal cells (GLYPHEPEPT1tc)
   Glycylphenylalanine [extracellular space] + H+ [extracellular space] → Glycylphenylalanine [cytosol] + H+ [cytosol]

564. Leukotriene D4 transport (LEUKTRD4t)
   Leukotriene D4 ER [extracellular space] ⇌ Leukotriene D4 ER [cytosol]

565. Transport of Glycylproline by the apical PEPT1 amino acid transporters across the brush border cells of the enterocytes of the intestine and renal cells (GLYPROPEPT1tc)
   Glycylproline [extracellular space] + H+ [extracellular space] → Glycylproline [cytosol] + H+ [cytosol]

566. Hydrolysis of Prolylglycine in the small intestine for cellular uptake (GLYPROPRO1c), EC 3.4.13.18
   Glycylproline + H2O → Glycine + L-Proline  (cytosol)

567. Transport of Glycylsarcosine by the apical PEPT1 amino acid transporters across the brush border cells of the enterocytes of the intestine, renal cells and brain. (GLYSARPEPT1tc)
   Glycylsarcosine [extracellular space] + H+ [extracellular space] → Glycylsarcosine [cytosol] + H+ [cytosol]

568. Hydrolysis of glycylsarcosine for uptake (GLYSARCNc)
   Glycylsarcosine + H2O → Glycine + Sarcosine  (cytosol)

569. Transport of Leucylleucine by the apical PEPT1 amino acid transporters across the brush border cells of the enterocytes of the intestine and renal cells (LEULEUPEPT1tc)
   H+ [extracellular space] + Leucylleucine [extracellular space] → H+ [cytosol] + Leucylleucine [cytosol]

570. Xenobiotic transport (LIMNENte)
   Limnen c [extracellular space] ⇌ Limnen c [cytosol]

571. Gp1calpha hs transport (GP1CALPHAte_cho)
   GP1c alpha [cytosol] ⇌ GP1c alpha [extracellular space]

572. Gp1c hs transport (GP1Cte_cho)
   GP1c [cytosol] ⇌ GP1c [extracellular space]

573. Gq1balpha hs transport (GQ1BALPHAte_cho)
   GQ1balpha [cytosol] ⇌ GQ1balpha [extracellular space]